Regulon: NtrC regulon
Organism: Pseudomonas aeruginosa PAO1
Source: RegPrecise 3
Regulator type: Transcription factor
Regulation mode: activator (repressor)
Size: 8 genes in 4 operons
Method: comparative genomics reconstruction; positions are relative to the first gene's start codon
Biological process: Nitrogen assimilation
Effector: Phosphorylated NtrB, signal histidine kinase
Regulator family: Fis
Regulator locus tag: PA5125
Regulog: NtrC - Pseudomonadaceae

Regulated operons:
Operon ntrB-ntrC
  Site: CGCACCAGATTGGTGCG at -182 (score 5.4)
  ntrB (PA5124): Nitrogen regulation protein NR(II) (EC 2.7.3.-)
  ntrC (PA5125): Nitrogen regulation protein NR(I), Fis family
Operon ybdK-PF04168-PF01841
  Site: TGCACCAGACTGGGGCG at -118 (score 4.5)
  ybdK (PA1730): Carboxylate-amine ligase
  PF04168 (PA1731): Conserved hypothetical protein
  PF01841 (PA1732): Transglutaminase-like protein
Operon glnA
  Sites: TGCACCAACATGGAGCA at -220 (score 5.1); AGCACCATAACGGTGCA at -207 (score 5.3)
  glnA (PA5119): Glutamine synthetase type I (EC 6.3.1.2)
Operon glnK-amtB
  Site: TGCGCCTATTTGGTGCG at -338 (score 5.2)
  glnK (PA5288): Nitrogen regulatory protein P-II
  amtB (PA5287): Ammonium transporter
